glycerophosphocholine cholinephosphodiesterase
Rhea reaction RHEA:19545

Enzyme classification: EC 3.1.4.38, glycerophosphocholine cholinephosphodiesterase
Equation: sn-glycerol 3-phosphocholine + H2O = phosphocholine + glycerol + H(+)
Left side:
- sn-glycerol 3-phosphocholine [choline alfoscerate]: CHEBI:16870; formula C8H20NO6P, charge 0; SMILES C[N+](C)(C)CCOP(=O)([O-])OC[C@H](O)CO
- H2O [water]: CHEBI:15377; formula H2O, charge 0; SMILES O
Right side:
- phosphocholine [choline phosphate(1−)]: CHEBI:295975; formula C5H13NO4P, charge -1; SMILES C[N+](C)(C)CCOP(=O)([O-])[O-]
- glycerol: CHEBI:17754; formula C3H8O3, charge 0; SMILES OCC(O)CO
- H(+) [hydron]: CHEBI:15378; formula H, charge 1; SMILES [H+]
Reaction SMILES (left to right): C[N+](C)(C)CCOP(=O)([O-])OC[C@H](O)CO.[H]O[H]>>C[N+](C)(C)CCOP(=O)([O-])[O-].OCC(O)CO.[H+]
Status: approved, chemically balanced.
Gene Ontology function: GO:0047390 glycerophosphocholine cholinephosphodiesterase activity
Cross-references: MetaCyc 3.1.4.38-RXN; KEGG R02591

Enzymes curated in Swiss-Prot (8 proteins, 8 organisms):
- Bos taurus (Bovine): ENPP6, Glycerophosphocholine choline phosphodiesterase ENPP6 (F1N5C8; physiological direction left-to-right; experimental; PMID:23161088)
- Homo sapiens (Human): ENPP6, Glycerophosphocholine cholinephosphodiesterase ENPP6 (Q6UWR7; physiological direction left-to-right; experimental; PMID:15788404)
- Mus musculus (Mouse): Enpp6, Glycerophosphocholine cholinephosphodiesterase ENPP6 (Q8BGN3; physiological direction left-to-right; experimental; PMID:15788404, PMID:26888014)
- Danio rerio (Zebrafish) (Brachydanio rerio): enpp6, Glycerophosphocholine cholinephosphodiesterase ENPP6 (Q5BKW7; physiological direction left-to-right; by similarity)
- Pongo abelii (Sumatran orangutan) (Pongo pygmaeus abelii): ENPP6, Glycerophosphocholine cholinephosphodiesterase ENPP6 (Q5RB45; physiological direction left-to-right; by similarity)
- Rattus norvegicus (Rat): Enpp6, Glycerophosphocholine cholinephosphodiesterase ENPP6 (B0BND0; physiological direction left-to-right; by similarity)
- Sus scrofa (Pig): ENPP6, Glycerophosphocholine cholinephosphodiesterase ENPP6 (Q58D68; physiological direction left-to-right; by similarity)
- Xenopus laevis (African clawed frog): enpp6, Glycerophosphocholine cholinephosphodiesterase ENPP6 (Q6DDP3; physiological direction left-to-right; by similarity)

Literature: PMID:15788404
